# 1,8-Dihydroxy-3-methylnaphthalene
KEGG compound C12344

## Properties
* Formula: C11H10O2
* Exact mass: 174.0681
* Mol weight: 174.1959

## Cross-references
* PubChem: 582734
* ChEBI: 31041
* NIKKAJI: J999.513G
